Left side:
- melibiose (inside): CHEBI:28053; formula C12H22O11, charge 0; SMILES OC[C@H]1O[C@H](OC[C@H]2OC(O)[C@H](O)[C@@H](O)[C@@H]2O)[C@H](O)[C@@H](O)[C@H]1O
- Li(+) [lithium(1+)] (inside): CHEBI:49713; formula Li, charge 1; SMILES [Li+]
Right side:
- melibiose (outside): CHEBI:28053; formula C12H22O11, charge 0; SMILES OC[C@H]1O[C@H](OC[C@H]2OC(O)[C@H](O)[C@@H](O)[C@@H]2O)[C@H](O)[C@@H](O)[C@H]1O
- Li(+) [lithium(1+)] (outside): CHEBI:49713; formula Li, charge 1; SMILES [Li+]
Reaction SMILES (left to right): OC[C@H]1O[C@H](OC[C@H]2OC(O)[C@H](O)[C@@H](O)[C@@H]2O)[C@H](O)[C@@H](O)[C@H]1O.[Li+]>>OC[C@H]1O[C@H](OC[C@H]2OC(O)[C@H](O)[C@@H](O)[C@@H]2O)[C@H](O)[C@@H](O)[C@H]1O.[Li+]
Status: approved, transport across a membrane, chemically balanced.

Enzymes curated in Swiss-Prot (2 proteins, 2 organisms):
- Escherichia coli (strain K12): melB, Melibiose permease (P02921; experimental; PMID:3316227, PMID:7703254)
- Salmonella typhimurium (strain LT2 / SGSC1412 / ATCC 700720): melB, Melibiose permease (P30878; experimental; PMID:21148559, PMID:24389923)

Literature: PMID:21148559, PMID:7703254

These participants make up RHEA:28847: melibiose(in) + Li(+)(in) = melibiose(out) + Li(+)(out)
Cross-references: EcoCyc TRANS-RXN-94B; MetaCyc TRANS-RXN-94B
